MNXR158567: HMR 2685

Reaction: (R)-carnitine (MNXM1105737) [side 1] + Eicosenoylcarnitine(9) (MNXM744578) [side 2] = (R)-carnitine (MNXM1105737) [side 2] + Eicosenoylcarnitine(9) (MNXM744578) [side 1]
Mass and charge balanced. Transport between compartments.
Compounds:
- (R)-carnitine (MNXM1105737; chebi:16347), C7H15NO3, charge 0, SMILES C[N+](C)(C)C[C@H](O)CC(=O)[O-]
- Eicosenoylcarnitine(9) (MNXM744578; biggM:M01777), C27H51NO4, charge 0, SMILES CCCCCCCCCC/C=C\CCCCCCCC(=O)OC(CC(=O)[O-])C[N+](C)(C)C

The same reaction in each source database:
- BiGG HMR_2685 (HMR 2685): L-Carnitine [mitochondrion] + Eicosenoylcarnitine(9) [cytosol] = L-Carnitine [cytosol] + Eicosenoylcarnitine(9) [mitochondrion]
